Possible Homo sapiens genes, matched automatically to the figure's text: SOD2, SOD1, PRX

Caption: Production, elimination, and signaling of ROS. Mitochondria and NADPH oxidases (NOXs) are the main sources of superoxide (O2˙̄), which is converted to hydrogen peroxide (H2O2) by superoxide dismutases (SODs). H2O2 can subsequently (a) oxidize thiols within redox-regulated proteins to conduct cellular signaling or (b) be reduced to water by antioxidant systems largely composed of NRF2-regulated enzymes. The peroxiredoxin (PRX)/thioredoxin (TRX) and glutathione peroxidase (GPX)/glutathione (GSH) systems are fueled by NADPH. This key reducing equivalent is generated by a complex network of metabolic pathways and enzymes involving the pentose phosphate pathway (PPP), isocitrate dehydrogenases (IDHs), malic enzymes (MEs), and one-carbon metabolism. Interestingly, NADPH is also a substrate for the ROS-generating NOXs. This suggests that the antioxidant systems and ROS producers are equally important for biological processes, and they work in concert to regulate redox environments that permit the ROS-mediated signaling without incurring oxidative damage.
Paper: Regulation of redox balance in cancer and T cells. Hyewon Kong, et al. J Biol Chem. 2018 May 18;293(20):7499-7507. PMC5961053, Figure 1
Pathway figure: Production, elimination, and signaling of ROS
